aspartic peptidase (EC 3.4.23.-): catalytic mechanism

There are many different proteins and EC numbers represented by the aspartic endopeptidase family. They are highly conserved and digestive proteases present in vertebrates, fungi, plants, retroviruses, and plant viruses. The catalytic site of pepsin-like enzymes is formed at the junction of the two domains of the protein and contains two catalytic aspartic acid residues, one in each domain. Although they vary widely in their substrate specificity, they all hydrolyse perform the hydrolysis of a peptide chain using a asparate catalytic duo which are found in a neutral and negatively charged state. Aspartate endopeptidases represented here include: Pepsin A, EC:3.4.23.1, shows particularly broad specificity; although bonds involving phenylalanine and leucine are preferred, many others are also cleaved to some extent. Preferential cleavage: hydrophobic, preferably aromatic, residues in P1 and P1' positions. Cleaves 1-Phe-|-Val-2, 4-Gln-|-His-5, 13-Glu-|-Ala-14, 14-Ala-|-Leu-15, 15-Leu-|-Tyr-16, 16-Tyr-|-Leu-17, 23-Gl90-y-|-Phe-24, 24-Phe-|-Phe-25 and 25-Phe-|-Tyr-26 bonds in the B chain of insulin. Gastricsin, EC:3.4.23.3, which shows a more restricted specificity than pepsin A, but shows preferential cleavage at Tyr-|-Xaa bonds. High activity on hemoglobin. Chymosin, EC:3.4.23.4, which is synthesized in the mucosa of the abomasum (fourth stomach) of young (unweaned) ruminants. The enzyme hydrolyzes casein to paracasein. It has broad specificity similar to that of pepsin A. Clots milk by cleavage of a single 104-Ser-Phe-|-Met-Ala-107 bond in kappa-chain of casein. It has historically been use in cheese manufacturing as a milk clotting initiator. Cathepsin D, EC:3.4.23.5, is post-translationally cleaved into two chains (the light and heavy chains). It is active in intracellular protein breakdown. Plays a role in APP processing following cleavage and activation by ADAM30 which leads to APP degradation (PubMed:27333034). Involved in the pathogenesis of several diseases such as breast cancer and possibly Alzheimer disease and has a specificity similar to, but narrower than, that of pepsin A. Does not cleave the 4-Gln-|-His-5 bond in B chain of insulin. Renin, EC:3.4.23.15, which is known to be a highly specific endopeptidase, whose only known function is to generate angiotensin I from angiotensinogen in the plasma, initiating a cascade of reactions that produce an elevation of blood pressure and increased sodium retention by the kidney. Penicillopepsin, EC:3.4.23.20, which catalyses the hydrolysis of proteins with broad specificity similar to that of pepsin A, preferring hydrophobic residues at P1 and P1', but also cleaving 20-Gly-|-Glu-21 in the B chain of insulin. Clots milk, and activates trypsinogen. Rhizopuspepsin, EC:3.4.23.21, which catalyses the hydrolysis of proteins with broad specificity similar to that of pepsin A, preferring hydrophobic residues at P1 and P1'. Clots milk and activates trypsinogen. Does not cleave 4-Gln-|-His-5, but does cleave 10-His-|-Leu-11 and 12-Val-|-Glu-13 in B chain of insulin. Endothiapepsin, EC:3.4.23.22, which catalyses the hydrolysis of proteins with specificity similar to that of pepsin A, prefers hydrophobic residues at P1 and P1', but does not cleave 14-Ala-|-Leu-15 in the B chain of insulin or Z-Glu-Tyr. Clots milk. Investigation into the inhibition of endothiapepsin has been aimed at forming an inhibitor for renin, another aspartic protease responsible for the formation of the potentially vasoactive peptide angiotensin II. Mucorpepsin, EC:3.4.23.23, which catalyses the hydrolysis of proteins, favoring hydrophobic residues at P1 and P1'. Clots milk. Does not accept Lys at P1, and hence does not activate trypsinogen. Candidapepsin (SAP), EC:3.4.23.24, which acts as a virulence factor within fungal pathogen associated infections. Evidence suggests SAP can degrade proteins associated with immunological and structural defence roles, such and IgG heavy chains, keratin, acidified collagen and extracellular matrix proteins. Its inhibition plays a key role in fighting fungal deceases. It shows preferential cleavage at the carboxyl of hydrophobic amino acids, but fails to cleave 15-Leu-|-Tyr-16, 16-Tyr-|-Leu-17 and 24-Phe-|-Phe-25 of insulin B chain. Activates trypsinogen. Saccharopepsin, EC:3.4.23.25, implicated in the post-translational regulation of S.cerevisiae vacuolar proteinases. Acts on YSCB, on YSCY and on itself. Catalysis the hydrolysis of proteins with broad specificity for peptide bonds. Cleaves -Leu-Leu-|-Val-Tyr- bond in a synthetic substrate. Does not act on esters of Tyr or Arg. Plasmepsin-2, EC:3.4.23.39, which catalyses the hydrolysis of the bonds linking certain hydrophobic residues in hemoglobin or globin. Also cleaves small molecules substrates such as Ala-Leu-Glu-Arg-Thr-Phe-|-Phe(NO2)-Ser-Phe-Pro-Thr.
Reference protein: Pepsin-2B,  (P56272) of Gadus morhua (Atlantic cod)
Reaction: dipeptide (CHEBI:46761) + water (CHEBI:15377) => 2 alpha-amino acid (CHEBI:33704)

Mechanism proposal 1 (rating 3 of 3): The mechanism proceeds via a general acid/base mechanism in which one of the Asp residues is negatively charged (Asp 215) and the other is in a neutral state (Asp 32). Numbering is for the Atlantic cod protein. A low barrier hydrogen bond (LBHB) and peptide dipoles hold the carboxyl groups of the Asps in coplanar conformation with a water molecule between them and hydrogen bonded to both. The resulting symmetrical 10-atom cyclised structure provides a scaffold to impart proximity, orientation and nucleophilicity to the water molecule. Once the substrate binds, a counterclockwise movement of electrons within the cycle occurs, the protons are moved clockwise and the water molecule attacks the carbonyl carbon atom of the amide bond. This generates a tetrahedral intermediate bound to a diprotonated form of the enzyme. The amide group of the tetrahedral intermediate attacks the nearby proton within the ring, causing a clockwise movement of electrons around the cycle, which moves two protons counterclockwise. A zwitterion intermediate is generated, bound to a monoprotonated form of the enzyme. Collapse of the zwitterion cleaves the scissile bond and destroys the coplanarity of the carboxyls. The form is then deprotonated, rehydrated and allowed to restructure the 10-atom cyclic structure with the LBHB.
Step 1. Asp215 deprotonates the catalytic water molecule, which performs a nucleophilic attack to the carbonyl carbon of the scissile peptide bond. Simultaneously, Asp32 protonates the carbonyl oxygen of the scissile peptide bond, generating a gem-diol intermediate. This molecule possesses two hydroxyl groups bound to the carbon atom of the scissile peptide bond.
Step 2. Asp215 (protonated in the previous step) protonates the amide nitrogen of the scissile peptide bond, which is simultaneously and progressively weakened and elongated.
Step 3. Asp32 deprotonates the hydroxyl group of the second intermediate, concomitantly with deprotonation of the other hydroxyl group by the Asp215 residue.
Chemical components: bimolecular nucleophilic addition, bimolecular elimination, overall product formed, native state of enzyme regenerated, rate-determining step, overall reactant used, proton transfer
References: Structure and Proposed Amino-Acid Sequence of a Pepsin from Atlantic Cod (Gadus morhua) (PMID:9761815); Analysis of crystal structures of aspartic proteinases: On the role of amino acid residues adjacent to the catalytic site of pepsin-like enzymes (PMID:11714911); Mechanisms of peptide hydrolysis by aspartyl and metalloproteases (PMID:27711373); Molecular dynamics studies on both bound and unbound renin protease (PMID:23527826); On the active site protonation state in aspartic proteases: implications for drug design. (PMID:23170891); The catalytic mechanism of mouse renin studied with QM/MM calculations (PMID:22796659); Crystallographic analysis of transition state mimics binding to penicillopepsin: difluorostatine- and difluorostatone-containing peptides (PMID:1567842); Structure and inhibition of plasmepsin II, a hemoglobin-degrading enzyme from Plasmodium falciparum. (PMID:8816746); X-ray analyses of peptide–inhibitor complexes define the structural basis of specificity for human and mouse renins (PMID:1608447); The crystal structures of recombinant glycosylated human renin alone and in complex with a transition state analog inhibitor (PMID:1807356); Structural Analysis of Plasmepsin II (PMID:9561243); Structure and refinement at 1.8 Å resolution of the aspartic proteinase from Rhizopus chinensis (PMID:3316666); Mechanism of acid protease catalysis based on the crystal structure of penicillopepsin (PMID:895839); The mechanism of action of aspartic proteases involves ‘push-pull’ catalysis (PMID:3036594); Progastriscin: Structure, Function, and Its Role in Tumor Progression (PMID:20231168); Structural characterization of activation ‘intermediate 2’ on the pathway to human gastricsin (PMID:9406551); The three-dimensional structure of recombinant bovine chymosin at 2.3 Å resolution (PMID:2217166); A 2.3 A resolution structure of chymosin complexed with a reduced bond inhibitor shows that the active site beta-hairpin flap is rearranged when compared with the native crystal structure (PMID:9862200); Bovine Chymosin: A Computational Study of Recognition and Binding of Bovine κ-Casein (PMID:20155951); X-ray crystallographic analysis of inhibition of endothiapepsin by cyclohexyl renin inhibitors (PMID:1525155); Site-Directed Mutagenesis of Conserved Trp39 in Rhizomucor pusillus Pepsin: Possible Role of Trp39 in Maintaining Tyr75 in the Correct Orientation for Maximizing Catalytic Activity (PMID:9058201); The three-dimensional structure at 2.4 Å resolution of glycosylated proteinase A from the lysosome-like vacuole of Saccharomyces cerevisiae (PMID:9135120); Crystal structures of native and inhibited forms of human cathepsin D: implications for lysosomal targeting and drug design. (PMID:8393577); Follow the Protons: A Low-Barrier Hydrogen Bond Unifies the Mechanisms of the Aspartic Proteases (PMID:11601963); ADAM30 Downregulates APP-Linked Defects Through Cathepsin D Activation in Alzheimer's Disease. (PMID:27333034); Effects of Glycosylation on the Enzymatic Activity and Mechanisms of Proteases. (PMID:27898009); Crystal structures of highly constrained substrate and hydrolysis products bound to HIV-1 protease. Implications for the catalytic mechanism. (PMID:18311928); NMR study of the inhibition of pepsin by glyoxal inhibitors: mechanism of tetrahedral intermediate stabilization by the aspartyl proteases. (PMID:17824620); Evolutionarily conserved functional mechanics across pepsin-like and retroviral aspartic proteases. (PMID:15771507); Modeling the protonation states of the catalytic aspartates in beta-secretase. (PMID:15456259); Elucidating the catalytic mechanism of β-secretase (BACE1): a quantum mechanics/molecular mechanics (QM/MM) approach. (PMID:23337572); doi:https://doi.org/10.1021/cs500497f

Catalytic residues:
- Ser35 (Ser35 in PDB 1am5 chain A, CATH 2.40.70.10): electrostatic stabiliser, modifies pKa
- Asn37 (Asn37 in PDB 1am5 chain A, CATH 2.40.70.10), main-C: electrostatic stabiliser, modifies pKa
- Asp32 (Asp32 in PDB 1am5 chain A, CATH 2.40.70.10): proton acceptor, proton donor
- Tyr75 (Tyr75 in PDB 1am5 chain A, CATH 2.40.70.10): electrostatic stabiliser, modifies pKa
- Asp214 (Asp215 in PDB 1am5 chain A, CATH 2.40.70.10): proton acceptor, proton donor
- Trp39 (Trp39 in PDB 1am5 chain A, CATH 2.40.70.10): electrostatic stabiliser, modifies pKa
- Thr217 (Thr218 in PDB 1am5 chain A, CATH 2.40.70.10): electrostatic stabiliser, modifies pKa
